# Toll-7
Organism: Drosophila melanogaster
Protein name: Toll-like receptor 7

Ligands in cell-cell communication lists:
NT1 (Neurotrophin 1): listed by FlyPhoneDB, FlyPhoneDB2; Toll signaling pathway; high rank; annotation
spz (Protein spaetzle): listed by FlyPhoneDB, FlyPhoneDB2; Toll signaling pathway; high rank; annotation
spz5 (Protein spaetzle 5): listed by FlyPhoneDB, FlyPhoneDB2; Toll signaling pathway; high rank; annotation
BthD (Selenoprotein BthD): listed by FlyPhoneDB2; other; low rank; prediction
Sb (Serine proteinase stubble): listed by FlyPhoneDB2; other; moderate rank; prediction